Target: 12S-LOX
Class: enzyme
Family: Lipoxygenases
Genes: human ALOX12; mouse Alox12; rat Alox12

Ligands:
onvoloxastat (inhibitor, inhibition, selective; pIC50 6.5; human; PMID 24393039)